Kainic Acid
organism not stated, Comparative Toxicogenomics Database, MeSH D007608

Kainic Acid results in increased expression of mRNA:
- ALOX5, PTGS2 (PMID 17139192)
- BDNF (PMID 16175575)

Kainic Acid results in decreased expression of mRNA:
- NTRK2 (PMID 16175575)

Interactions in context:
- XIAP protein results in decreased susceptibility to Kainic Acid (PMID 16336964)

Effects on cell and tissue processes:
- Kainic Acid results in increased response to oxidative stress (PMID 12807536, 9288572)
- Melatonin inhibits the reaction [Kainic Acid results in increased response to oxidative stress] (PMID 9288572)
- nimesulide inhibits the reaction [Kainic Acid results in increased response to oxidative stress] (PMID 12807536)
